Increase, nerve spasm
Key event 2382, AOP-Wiki

Level of organisation: Individual
Upstream events: Reduced, Swimming performance

Part of:
- Behavioral abnormalities due to increased expression of dopamine transporter and receptor-related genes (AOP 611, as adverse outcome)